Histamine
Canis lupus familiaris, Comparative Toxicogenomics Database, MeSH D006632

Effects on cell and tissue processes:
- [Polychlorinated Biphenyls affects histamine biosynthetic process] which results in decreased abundance of Histamine, in Brain (PMID 31195005)
- Cysteine affects the reaction [Histamine results in decreased regulation of blood pressure], in Blood Vessels (PMID 44456)
- Dimercaprol affects the reaction [Histamine results in decreased regulation of blood pressure], in Blood Vessels (PMID 44456)
- Ditiocarb affects the reaction [Histamine results in decreased regulation of blood pressure], in Blood Vessels (PMID 44456)
- Glutathione affects the reaction [Histamine results in decreased regulation of blood pressure], in Blood Vessels (PMID 44456)
- [Histamine co-treated with Propranolol] results in decreased regulation of blood pressure, in Cardiovascular System (PMID 6133842)
- Histamine inhibits the reaction [Propranolol results in increased regulation of blood pressure], in Pulmonary Artery (PMID 6133842)
- Histamine results in decreased regulation of blood pressure, in Blood Vessels (PMID 44456)
- Mercaptoethanol affects the reaction [Histamine results in decreased regulation of blood pressure], in Blood Vessels (PMID 44456)
- Penicillamine promotes the reaction [Histamine results in decreased regulation of blood pressure], in Blood Vessels (PMID 44456)
- Pyrilamine inhibits the reaction [Penicillamine promotes the reaction [Histamine results in decreased regulation of blood pressure]], in Blood Vessels (PMID 44456)
- thioglycerol affects the reaction [Histamine results in decreased regulation of blood pressure], in Blood Vessels (PMID 44456)
- Histamine results in increased regulation of organ growth, in Liver (PMID 1971191)
- Isoproterenol inhibits the reaction [Histamine results in increased regulation of organ growth], in Liver (PMID 1971191)
- [Histamine co-treated with Propranolol] results in decreased vasoconstriction, in Blood Vessels (PMID 6133842)
- [Histamine co-treated with Propranolol] results in increased vasoconstriction, in Lung, Blood Vessels (PMID 6133842)
- Histamine results in increased vasodilation, in Muscle, Skeletal, Blood Vessels (PMID 94629)
- [Pyrilamine co-treated with Metiamide] inhibits the reaction [Histamine results in increased vasodilation], in Muscle, Skeletal, Blood Vessels (PMID 94629)
- Pyrilamine inhibits the reaction [Histamine results in increased vasodilation], in Muscle, Skeletal, Blood Vessels (PMID 94629)
